The Putative Calcium Binding Protein with Similarity to the C-termini of Anoctamins (1.A.17.5) (CBP) Family (TC 9.B.306)

Transporter Classification Database family. Class 9: Incompletely Characterized Transport Systems; subclass 9.B: Putative transport proteins.

The Putative Calcium Binding Protein with Similarity to the C-termini of Anoctamins (CBP) Family

This family usually consist of short protein of about 140 - 160 aas with 5 TMSs. The last 4 TMSs of these proteins resemble the C-terminal 4 TMSs in the Anoctamins of subfamily 1.A.17.5. The last 4 TMSs of both (sub)families occur in a 2 + 2 TMS arrangement, and in the annoctamins, they comprise a Ca2+ binding site that controls channel activity. The channel immediately precedes the calcium binding domain. Therefore, the small proteins of the CBP family may be calcium binding proteins.

One of these proteins, 9.B.306.1.1, gave a BLAST score of e-6 with 1.A.17.5.6 (25% identity) in the Anoctamin superfamily, again with the last 4 TMSs of both proteins aligning. Using the complexity filter and/or the composition filter did not decrease the BLAST score as it remained 10-6. This supports the conclusion that the small proteins of the 9.B.306 family are calcium binding proteins.

One small protein (9.B.306.1.7) of 65 aas, has 2 TMSs that correspond to the last two TMSs in the other family members. It is not known if the former protein is a fragment or a full length protein with just half as many TMSs as usual. Additionally, the 4 or 5 TMSs of the CBP family proteins may be distantly related to rhomboid proteases (i.e., TC# 9.B.104.1.12) and certain membrane anchored dehydrogenases (i.e., TC# 5.B.2.3.3).